Organism: Homo sapiens

Regulation collected from pathway and interaction resources:
AR (Androgen receptor) regulates transcription of [this gene product] [HTRIdb; PMID 20610535]
Binding partners, no direction known: SF3B2 [HINT, IntAct; PMID 25737013, 35271311]; SF3B4 [HINT, IntAct; PMID 25737013, 35271311]

Intercellular roles and location: intracellular, receptor

Target: PRMT9
Identifier: Q6P2P2
Protein name: Protein arginine N-methyltransferase 9